L-proline biosynthesis in Rhizorhabdus wittichii (strain DSM 6014 / CCUG 31198 / JCM 15750 / NBRC 105917 / EY 4224 / RW1) (Sphingomonas wittichii)

Class: Amino-acid biosynthesis

Sub-pathway: L-glutamate 5-semialdehyde from L-glutamate
Step 2 of 2: Gamma-glutamyl phosphate reductase, gene proA (Swit_2337), UniProt A5V8T0, EC 1.2.1.41
  L-glutamate 5-semialdehyde + phosphate + NADP(+) = L-glutamyl 5-phosphate + NADPH + H(+) [RHEA:19541]
  Location: Cytoplasm
  Function: Catalyzes the NADPH-dependent reduction of L-glutamate 5-phosphate into L-glutamate 5-semialdehyde and phosphate. The product spontaneously undergoes cyclization to form 1-pyrroline-5-carboxylate.
  Evidence for the pathway: by sequence model
